A KEGG ortholog group

## Pathways
  Viral replication (map03240)

## Functional classification
  KEGG Orthology (KO) > Brite Hierarchies > Viral protein families > Viral proteins
  Enzymes > 5. Isomerases > 5.6  Isomerases altering macromolecular conformation > 5.6.2  Enzymes altering nucleic acid conformation > 5.6.2.3  DNA 5'-3' helicase
  Viral proteins > dsDNA viruses > Human herpes simplex virus 1/2

The ortholog described above: Simplexvirus DNA replication helicase
KEGG ortholog K25237
Symbol: UL5, HELI
EC: 5.6.2.3

## References
  McGeoch DJ et al. Structures of herpes simplex virus type 1 genes required for replication of virus DNA. J Virol 62:444-53 (1988) PMID:2826807
